Organism: Methanoculleus marisnigri (strain ATCC 35101 / DSM 1498 / JR1)

Member: Triosephosphate isomerase, gene tpiA (Memar_1292), UniProt A3CV22, EC 5.3.1.1
  D-glyceraldehyde 3-phosphate = dihydroxyacetone phosphate [RHEA:18585]
  Location: Cytoplasm
  Evidence for the pathway: by sequence model

Pathway: gluconeogenesis (carbohydrate biosynthesis) in Methanoculleus marisnigri (strain ATCC 35101 / DSM 1498 / JR1).
